One subsystem of Larocque2014 - Metabolic reconstruction of Clostridium difficile pathogenic strain 630 (iMLTC806cdf) (BioModels MODEL1409240004), a genome-scale metabolic model of Clostridioides difficile 630: 34 reactions.

reaction | equation | compartment | EC | gene rule | PMID
(R)-mevalonate transport | (R)-mevalonate [extracellular] ⇌ (R)-mevalonate [cytosol] | several | - | - | -
D-xylose import | D-xylose [extracellular] → D-xylose [cytosol] | several | - | - | -
Isobutyric acid transport | isobutyric acid [cytosol] → isobutyric acid [extracellular] | several | - | - | -
Ferrous iron transport | Fe2+ [extracellular] → Fe2+ [cytosol] | several | - | - | -
Isovalerate transport | Isovalerate [cytosol] → Isovalerate [extracellular] | several | - | - | -
(4S)-4,5-dihydroxypentan-2,3-dione transporter | (4S)-4,5-dihydroxypentan-2,3-dione [cytosol] → (4S)-4,5-dihydroxypentan-2,3-dione [extracellular] | several | - | - | -
H+ Transport | H+ [extracellular] ⇌ H+ [cytosol] | several | - | - | -
2,3-dihydroxybenzoate Transporter | 2,3-dihydroxybenzoate [cytosol] → 2,3-dihydroxybenzoate [extracellular] | several | - | - | -
Hydroxylamine transporter | Hydroxylamine [extracellular] → Hydroxylamine [cytosol] | several | - | - | -
Esculin transport | esculin [extracellular] → esculin [cytosol] | several | - | - | -
2,3-diaminopropanoate transporter | 2,3-diaminopropanoate [extracellular] → 2,3-diaminopropanoate [cytosol] | several | - | - | -
Pyridoxine Transport | pyridoxine [extracellular] ⇌ pyridoxine [cytosol] | several | - | - | -
Esculetin transport | esculetin [cytosol] → esculetin [extracellular] | several | - | - | -
(2-aminoethyl)phosphonate transporter | (2-aminoethyl)phosphonate [extracellular] → (2-aminoethyl)phosphonate [cytosol] | several | - | - | -
Biotin transport | biotin [extracellular] → biotin [cytosol] | several | - | - | -
(R)-pantothenate transport | (R)-pantothenate [extracellular] ⇌ (R)-pantothenate [cytosol] | several | - | - | -
CDP-glycerol:poly(glycerophosphate) glycerophosphotransferase | CDP-glycerol [extracellular] → CDP-glycerol [cytosol] | several | - | - | -
isobutanol transport | isobutanol [cytosol] → isobutanol [extracellular] | several | - | - | -
cobalt transporter | Co2+ [extracellular] → Co2+ [cytosol] | several | - | - | -
glycerol transport | glycerol [extracellular] ⇌ glycerol [cytosol] | several | - | - | -
2-Methylbutyric acid transport | 2-Methylbutyric acid [cytosol] → 2-Methylbutyric acid [extracellular] | several | - | - | -
Acetamide transport | Acetamide [cytosol] → Acetamide [extracellular] | several | - | - | -
nicotinate transporter | nicotinate [extracellular] → nicotinate [cytosol] | several | - | - | -
ethanolamine transporter | ethanolamine [extracellular] → ethanolamine [cytosol] | several | - | - | -
5-aminopentanoate transport | 5-aminopentanoate [cytosol] → 5-aminopentanoate [extracellular] | several | - | - | -
dethiobiotin transport | dethiobiotin [extracellular] → dethiobiotin [cytosol] | several | - | - | -
thiamin transport | thiamin [extracellular] ⇌ thiamin [cytosol] | several | - | - | -
p-Aminobenzoic acid transport | 4-aminobenzoate [extracellular] → 4-aminobenzoate [cytosol] | several | - | - | -
4-methylphenol | 4-methylphenol [cytosol] → 4-methylphenol [extracellular] | several | - | - | -
phosphate passive transporter | phosphate [extracellular] ⇌ phosphate [cytosol] | several | - | - | -
Isocaproate transport | Isocaproate [cytosol] → Isocaproate [extracellular] | several | - | - | -
ammonia transport | ammonia [extracellular] ⇌ ammonia [cytosol] | several | - | - | -
nicotinamide transport | nicotinamide [extracellular] → nicotinamide [cytosol] | several | - | - | -
trimethylamine transport | trimethylamine [extracellular] ⇌ trimethylamine [cytosol] | several | - | - | -

Subsystem: Transport of unknown mechanism